Molybdenum Cofactor Biosynthesis (SMP0012017, PW012877)

Organism: Arabidopsis thaliana
Category: Metabolite Pathway / Metabolic

Description:
Molybdenum cofactor biosynthesis is a pathway that begins in the mitochondrial matrix and ends in the cytosol by which GTP becomes molybdenum cofactor, a metal-containing prosthetic group common to nearly all molybdoenzymes. Such molybdenum enzymes play important roles in the regulation of the nitrogen, sulfur and carbon cycles . First, the enzyme GTP 3',8-cyclase, located in the mitochondrial matrix, catalyzes the conversion of GTP, S-adenosylmethionine, and a reduced electron acceptor to 3′,8-cH2GTP, L-methionine, 5'-deoxyadenosine, an oxidized electron acceptor, and a hydrogen ion with the help of a [4Fe-4S] cluster cofactor. Second, cyclic pyranopterin monophosphate (cPMP) synthase catalyzes the conversion of 3′,8-cH2GTP to cPMP and pyrophosphate. Next, ABC transporter of the mitochondrion 3 (ATM3) exports cPMP from the mitochondrial matrix into the cytosol where it is acted upon by molybdopterin (MPT) synthase. MPT synthase is a heterotetramer composed of 2 large and 2 small subunits. The two small subunits are thiocarboxylated by molydopterin synthase sulfurtransferase, and each transfers a sulfur to cPMP to generate the dithiolene in molybdopterin and releasing hydrogen ion in the process. The following enzyme in the pathway, molybdenum insertase is a two-domain protein that catalyzes the fourth and fifth reactions. The smaller C-terminal Cnx1G domain functions as a molybdopterin molybdotransferase and activates molybdopterin for molybdenum insertion. The product of this reaction, molybdopterin adenine dinucleotide (MPT-AMP), is then transferred to the larger N-terminal Cnx1E domain which exhibits molybdopterin adenylyltransferase activity and inserts molybdenum into the dithiolene of molybdopterin, creating molybdenum cofactor (Moco). Molybdenum insertase requires a divalent cation (e.g. magnesium) as a cofactor.

Steps:
1. Guanosine triphosphate + reduced electron acceptor + S-Adenosylmethionine => 3',8-cH2GTP + oxidized electron acceptor + L-Methionine + 5'-Deoxyadenosine + Hydrogen Ion; catalysed by GTP 3',8-cyclase (CNX2); EC 4.1.99.22; in Mitochondrial Matrix
2. 3',8-cH2GTP => Pyrophosphate + Cyclic pyranopterin monophosphate; catalysed by cPMP synthase (CNX3); EC 4.6.1.17; in Mitochondrial Matrix
3. Transport: Cyclic pyranopterin monophosphate [Mitochondrial Matrix] => Cyclic pyranopterin monophosphate [Cytosol]; transporter: ABC transporter of the mitochondrion 3 (ABCB25)
4. Cyclic pyranopterin monophosphate + Water => 4 Hydrogen Ion + Molybdopterin; catalysed by molybdopterin synthase (CNX7, AT2G43760); EC 2.8.1.12; in Cytosol
5. Molybdopterin + Hydrogen Ion + Adenosine triphosphate => Molybdopterin-AMP + Pyrophosphate; catalysed by molybdenum insertase (B73); EC 2.7.7.75
6. Molybdate + Hydrogen Ion + Molybdopterin-AMP => Adenosine monophosphate + molybdenum cofactor (Moco) + Water; catalysed by molybdenum insertase (B73); in Cytosol

Linked pathways:
Purine Metabolism via Guanosine triphosphate

Proteins:
molybdenum insertase (B73, Q39054); cPMP synthase (CNX3, Q39056); GTP 3',8-cyclase (CNX2, Q39055); molybdopterin synthase small subunit (CNX7, Q9S7A3); molybdopterin synthase large subunit (AT2G43760, O22827); ABC transporter of the mitochondrion 3 (ABCB25, Q9LVM1)

Metabolites:
3',8-cH2GTP; 5'-Deoxyadenosine; Adenosine monophosphate; Adenosine triphosphate; Cyclic pyranopterin monophosphate; Guanosine triphosphate; Hydrogen Ion; L-Methionine; Molybdate; Molybdopterin; Molybdopterin-AMP; Pyrophosphate; S-Adenosylmethionine; Water; molybdenum cofactor (Moco); oxidized electron acceptor; reduced electron acceptor

References:
PMID 20164445, PMID 16669776, PMID 23630326, PMID 25941396, PMID 7890743, PMID 10617197, PMID 27862469, PMID 11130712, PMID 17517886, PMID 19710232, PMID 10940562